N4OMT, O-methyltransferase (MITE MITE0000474; uniprot UPI0004F8735F, genpept AIL54541.1)

Cofactors: SAM
N4OMT is a SAM-dependent O-methyltransferase from Narcissus sp. aff. pseudonarcissus that catalyzes the first committed step in galanthamine and related Amaryllidaceae alkaloid biosynthesis.

Reaction 1: methylation. N4OMT catalyzes methylation at the 4’-hydroxyl of norbelladine to form 4-O’-methylnorbelladine (4OMN)
  Oc1ccc(CCNCc2ccc(O)c(O)c2)cc1 => COc1ccc(CNCCc2ccc(O)cc2)cc1O (The O-methylation in norbelladine affords 4'-O-methylnorbelladine, which is a common intermediate in the biosynthesis of amaryllidaceae alkaloids such as lycorine, galanthamine, and haemanthamine.) [intermediate]
  reaction SMARTS: [#6:1]1:[#6:6](-[#6:7]-[#6:8]-[#7:9]-[#6:10]-[#6:11]2:[#6:16]:[#6:15]:[#6:14](-[#8:17]):[#6:13](-[#8:18]):[#6:12]:2):[#6:5]:[#6:4]:[#6:3](-[#8:19]):[#6:2]:1>>[#6:1]1:[#6:6](-[#6:7]-[#6:8]-[#7:9]-[#6:10]-[#6:11]2:[#6:16]:[#6:15]:[#6:14](-[#8:17]-[#6]):[#6:13](-[#8:18]):[#6:12]:2):[#6:5]:[#6:4]:[#6:3](-[#8:19]):[#6:2]:1
  Rhea 51268, EC 2.1.1.336
  evidence: In vitro assay; doi:10.1371/journal.pone.0103223

References: doi:10.1371/journal.pone.0103223